Pathway figure: Targeting autophagy as a therapeutic strategy against pancreatic cancer
Paper: Targeting autophagy as a therapeutic strategy against pancreatic cancer. Keisuke Yamamoto, et al. J Gastroenterol. 2022;57(9):603-618. PMC9392712, F3

Caption: Mechanisms of constitutively high autophagy-lysosome activity in PDAC. The MiT/TFE family transcription factors are critical regulators of autophagy-lysosome genes. (Left) Under nutrient-rich conditions, MiT/TFE proteins are repressed by mTORC1 via phosphorylation and remain in the cytosol. (Middle) Upon starvation, mTORC1 is inactivated and MiT/TFE proteins enter the nucleus, where they activate autophagy-lysosome gene transcription. (Right) PDAC cells overexpress the nucleocytoplasmic transporter, importin (IPO)-7/8, to facilitate the nuclear translocation of MiT/TFE, thereby decoupling MiT/TFE from mTORC1-mediated suppression and upregulating autophagy-lysosome gene expression. Consequently, PDAC maintains constitutively high basal autophagy/lysosome activity under sustained mTORC1 activity, thus simultaneously employing the catabolic process mediated by the autophagy/lysosomal pathway and the anabolic process driven by mTOR signaling to maximize their proliferation []
